Organism: Mus musculus

Components:
- Axin2 (Axin-2, UniProt O88566), 1 copy
- Csnk1a1 (Casein kinase I isoform alpha, UniProt Q8BK63)
- Gsk3b (Glycogen synthase kinase-3 beta, UniProt Q9WV60), 1 copy
- Apc2 (Adenomatous polyposis coli protein 2, UniProt Q9Z1K7)

EC: 2.7.11.1, 2.7.11.26
Rhea reactions: RHEA:17989, RHEA:46608
Evidence: biological system reconstruction evidence based on inference from background scientific knowledge used in manual assertion (ECO:0005547)
References: PMID 25200911, PMID 23169527

Complex: Beta-catenin destruction core complex, Apc2-Axin2-Gsk3b
Complex Portal accession: CPX-452

Phosphorylates cytoplasmic beta-catenin (Ctnnb1, Q02248) in the absence of WNT-signalling, thus positively controlling its continuous proteasome-mediated degradation. Csnk1a1 phosphorylates Ctnnb1 on Ser-45 and primes successive phosphorylation of Thr-41, Ser-37, and Ser-33 by GSK3. Phosphorylation of Ctnnb1 promotes its subsequent ubiquitination which targets the protein for degradation by the proteasome. Without Wnt, Axin is also phosphorylated by GSK3, and thereby kept in an active, open conformation for beta-catenin binding and degradation. Upon Wnt stimulation, the ternary Wnt-Fz-Lrp6 complex is formed and recruits the scaffold protein Dvl and the beta-catenin destruction complex. As a result, GSK3 is inhibited, Ctnnb1 is not ubiquitinated and accumulates in the nucleus, where it acts as a coactivator for transcription factors of the Tcf/Lef family, leading to activation of Wnt responsive genes.

Properties: Axin serves as scaffold of this complex and binds directly to all complex components.

Gene Ontology: proteasome-mediated ubiquitin-dependent protein catabolic process (GO:0043161); beta-catenin destruction complex (GO:0030877); protein serine/threonine kinase activity (GO:0004674); beta-catenin binding (GO:0008013)